# voltage-dependent calcium channel gamma-2
KEGG ortholog K04867
Symbol: CACNG2

## Pathways
  MAPK signaling pathway (map04010)
  Cardiac muscle contraction (map04260)
  Adrenergic signaling in cardiomyocytes (map04261)
  Oxytocin signaling pathway (map04921)
  Hypertrophic cardiomyopathy (map05410)
  Arrhythmogenic right ventricular cardiomyopathy (map05412)
  Dilated cardiomyopathy (map05414)

## Diseases
  Autosomal dominant intellectual developmental disorder (H00773)

## Functional classification
  KEGG Orthology (KO) > Brite Hierarchies > Protein families: signaling and cellular processes > Ion channels
  Ion channels > Voltage-gated cation channels > Calcium channel, voltage-gated (Cav)

## Genes in model organisms
  Homo sapiens (human): CACNG2
  Mus musculus (house mouse): Cacng2
  Rattus norvegicus (rat): Cacng2
  Danio rerio (zebrafish): cacng2a, cacng2b

## Cross-references
  GO: 0005245
  TC: 8.A.16.2.1

## References
  Shi Y et al. Functional comparison of the effects of TARPs and cornichons on AMPA receptor trafficking and gating. Proc Natl Acad Sci U S A 107:16315-9 (2010) doi:10.1073/pnas.1011706107
